Reaction: N,N-dihydroxy-L-tyrosine (MNXM2136) + an oxidized flavin (MNXM729100) + H2O (WATER) = a reduced flavin (MNXM728238) + N-hydroxy-L-tyrosine (MNXM731390) + O2 (MNXM735438)
Not balanced or not checked.
Compounds:
- N,N-dihydroxy-L-tyrosine (MNXM2136; chebi:57270), C9H10NO5, charge -1, SMILES O=C([O-])[C@H](CC1=CC=C(O)C=C1)N(O)O
- an oxidized flavin (MNXM729100; chebi:60531), C12H8N4O2*, charge -1, SMILES [*]N1C2=CC(C)=C(C)C=C2N=C2C(=O)[N-]C(=O)N=C21
- H2O (WATER; mnx:WATER), H2O, charge 0, SMILES [H]O[H]
- a reduced flavin (MNXM728238; chebi:62787), C12H11N4O2*, charge 0, SMILES [*]N1C2=CC(C)=C(C)C=C2NC2=C1NC(=O)NC2=O
- N-hydroxy-L-tyrosine (MNXM731390; chebi:58547), C9H10NO4, charge -1, SMILES O=C([O-])[C@H](CC1=CC=C(O)C=C1)NO
- O2 (MNXM735438; chebi:15379), O2, charge 0, SMILES O=O

The same reaction in each source database:
- MetaCyc: N-hydroxy-L-tyrosine + dioxygen + a reduced [NADPH-hemoprotein reductase] => N,N-dihydroxy-L-tyrosine + an oxidized [NADPH-hemoprotein reductase] + H2O

Names: tyrosine N-monooxygenase; CYP79A1; L-tyrosine,NADPH:oxygen oxidoreductase (N-hydroxylating); tyrosine N-hydroxylase

Source identifiers: MetaCyc RXN-7748
MetaNetX MNXR122015
